Ortholog: multidrug efflux pump
KEGG ortholog K18095
Symbol: mexY, amrB

Pathways
* beta-Lactam resistance (map01501)
* Two-component system (map02020)

Modules
* Multidrug resistance, efflux pump MexXY-OprM (M00643)

Functional classification
* KEGG Orthology (KO) > Brite Hierarchies > Protein families: signaling and cellular processes > Transporters
* KEGG Orthology (KO) > Brite Hierarchies > Protein families: signaling and cellular processes > Antimicrobial resistance genes
* Transporters > Other transporters > Electrochemical potential-driven transporters
* Antimicrobial resistance genes > Gene sets > Multipdrug resistance modules > Multidrug resistance, efflux pump MexXY-OprM

Genes in model organisms
* Pseudomonas aeruginosa PAO1: PA2018

Cross-references
* COG: COG0841
* TC: 2.A.6.2.21 2.A.6.2.24

References
* Muller C et al. A two-component regulatory system interconnects resistance to polymyxins, aminoglycosides, fluoroquinolones, and beta-lactams in Pseudomonas aeruginosa. Antimicrob Agents Chemother 55:1211-21 (2011) doi:10.1128/AAC.01252-10
* Fernandez L and Hancock RE. Adaptive and mutational resistance: role of porins and efflux pumps in drug resistance. Clin Microbiol Rev 25:661-81 (2012) doi:10.1128/CMR.00043-12
* Vettoretti L et al. Efflux unbalance in Pseudomonas aeruginosa isolates from cystic fibrosis patients. Antimicrob Agents Chemother 53:1987-97 (2009) doi:10.1128/AAC.01024-08
